Citramalate (cpd00607) in ModelSEED biochemistry

formula C5H6O5, charge -2, mass 146.0; SMILES CC(O)(CC(=O)[O-])C(=O)[O-]; InChIKey XFTRTWQBIOMVPK-UHFFFAOYSA-L

Synonyms: (R,S)-citramalate; (R,S)-citramalic acid; 2-Methylmalic acid; 2-hydroxy-2-methylbutanedioate; 2-hydroxy-2-methylsuccinate; 2-methylmalate; 2-methylmalic acid; CPD-14325

KEGG C00815; MetaCyc CPD-14325; ChEBI 13997; BiGG citm

Consumed in:
- Acetyl-CoA + Citramalate <=> Acetate + L-Citramalyl-CoA (rxn02120, EC 2.8.3.11)
- Succinyl-CoA + Citramalate <=> Succinate + Citramalyl-CoA (rxn02121, EC 2.8.3.7)
- Succinyl-CoA + Citramalate <=> Succinate + CPD-15844 (rxn40728, EC 2.8.3.22)